Relations between molecules in a Homo sapiens pathway from INOH.
These relations were computed from reaction records, so a cited paper may support only one of the underlying steps. Where INOH names a whole class, such as kinases, every member is listed, tested or not.

Each of dADP, 2'-deoxyadenosine 5'-monophosphate is consumed under control of AK1, AK2, AK4, AK5.
dADP is used to produce 2'-deoxyadenosine 5'-monophosphate, ATP.
2'-deoxyadenosine 5'-monophosphate is used to produce dADP.
Each of AK1, AK2, AK4, AK5 controls production of 2'-deoxyadenosine 5'-monophosphate, dADP.
dADP reacts with ADP.

Genes (4): AK1, AK2, AK4, AK5
Small molecules (4): 2'-deoxyadenosine 5'-monophosphate; ADP; ATP; dADP

Pathway: ATP + dAMP = ADP + dADP ( Purine nucleotides and Nucleosides metabolism )